Pathway figure: Proposed model of “plant hormone signal transduction” and “starch and sucrose metabolism” during drought stress
Paper: Coordinated mechanisms of leaves and roots in response to drought stress underlying full-length transcriptome profiling in Vicia sativa L. Xueyang Min, et al. BMC Plant Biol. 2020;20:165. PMC7161134, Fig. 12

Caption: Proposed model of “plant hormone signal transduction” and “starch and sucrose metabolism” during drought stress. ABA controls the activity of BAM1 and AMY3 through the AREB/ABF-SnRK2 kinase-signaling pathway, and resulting a fraction of the maltose released from starch, and metabolized into sucrose and free hexoses. Then the sucrose exported to the root to enhance drought resistance. The solid and broken arrows indicate activation and speculative regulation, respectively, whereas lines ending with a bar show negative regulation
